Parageobacillus thermoglucosidasius NCIMB 11955 genome-scale model (BioModels BIOMD0000001084): 02060 - Phosphotransferase system (PTS)
Organism: Parageobacillus thermoglucosidasius
14 reactions and 14 genes.

1. D-Glucose PTS transport (GLC__Dtpts)
   Phosphoenolpyruvate [cytosol] + C00029 [extracellular space] => Pyruvate [cytosol] + Glucose 6-phosphate [cytosol]
   Genes: RTMO06003

2. Transport of D-fructose via PTS (FRUtpts)
   Phosphoenolpyruvate [cytosol] + D-Fructose [extracellular space] => Pyruvate [cytosol] + D-Fructose 6-phosphate [cytosol]
   Genes: RTMO06004

3. Transport of Mannitol via PTS (MNLtpts)
   Phosphoenolpyruvate [cytosol] + Mannitol [extracellular space] => Pyruvate [cytosol] + D-Mannitol [cytosol]
   Genes: RTMO06008

4. Transport of cellobiose vis pts (CELLBtpts)
   Phosphoenolpyruvate [cytosol] + Cellobiose [extracellular space] => Pyruvate [cytosol] + 6-Phospho-beta-D-glucosyl-(1,4)-D-glucose [cytosol]
   Genes: RTMO06009

5. Transport of sucrose via pts (SUCRtpts)
   Phosphoenolpyruvate [cytosol] + Sucrose [extracellular space] => Sucrose 6-phosphate [cytosol] + Pyruvate [cytosol] + H+ [cytosol]
   Genes: RTMO06010

6. Mannose transport via PTS (MANtpts)
   Phosphoenolpyruvate [cytosol] + D-Mannose [extracellular space] => Pyruvate [cytosol] + D-Mannose-6-phosphate [cytosol]
   Genes: RTMO06013

7. Transport of D-sorbitol via pts (SBTtpts)
   Phosphoenolpyruvate [cytosol] + D-Sorbitol [extracellular space] => Pyruvate [cytosol] + H+ [cytosol] + D-Sorbitol 6-phosphate [cytosol]
   Genes: RTMO06014

8. Transport of N-Acetyl-D-glucosamine via pts (ACGAMtpts)
   Phosphoenolpyruvate [cytosol] + N-Acetyl-D-glucosamine [extracellular space] => Pyruvate [cytosol] + N-Acetyl-D-glucosamine [cytosol]
   Genes: RTMO06016

9. Transport of arbutin via pts (ARBTtpts)
   Phosphoenolpyruvate [cytosol] + Arbutin [extracellular space] => Arbutin 6-phosphate [cytosol] + Pyruvate [cytosol] + H+ [cytosol]
   Genes: RTMO06017

10. Salicin transport via PTS (SALCNtpts)
   Phosphoenolpyruvate [cytosol] + Salicin [extracellular space] => Salicin 6-phosphate [cytosol] + Pyruvate [cytosol]
   Genes: RTMO06018

11. Transport of Maltose via PTS (MALTtpts)
   Phosphoenolpyruvate [cytosol] + Maltose [extracellular space] => Pyruvate [cytosol] + Maltose (malt6p_c) [cytosol]
   Genes: RTMO06020

12. Transport of Trehalose via PTS (TREtpts)
   Phosphoenolpyruvate [cytosol] + Trehalose [extracellular space] => Pyruvate [cytosol] + Trehalose 6-phosphate [cytosol]
   Genes: RTMO06021

13. Transport of tag__D via PTS (TAGtpts)
   Phosphoenolpyruvate [cytosol] + D-tagatose [extracellular space] => Pyruvate [cytosol] + H+ [cytosol] + D-Tagatose 1-phosphate [cytosol]
   Genes: RTMO06038
   Note: Assumed reaction from experimental data and bioinformatic indication.

14. Tansport of acmum via PTS (ACMUMtpts)
   N-Acetylmuramate [extracellular space] + Phosphoenolpyruvate [cytosol] => N-Acetylmuramic acid 6-phosphate [cytosol] + Pyruvate [cytosol] + H+ [cytosol]
   Genes: RTMO06073

Genes: RTMO06003, RTMO06004, RTMO06008, RTMO06009, RTMO06010, RTMO06013, RTMO06014, RTMO06016, RTMO06017, RTMO06018, RTMO06020, RTMO06021, RTMO06038, RTMO06073